# 2,3-Bisphosphoglycerate
KEGG compound C03339
Also called: 2,3-Diphosphoglycerate; Greenwald ester

## Properties
- Formula: C3H8O10P2
- Exact mass: 265.9593
- Mol weight: 266.04

## Reactions
- Cyclic 2,3-bisphospho-D-glycerate + H2O <=> 2,3-Bisphosphoglycerate (R12749, EC 3.1.4.61)

## Cross-references
- PubChem: 6182
- ChEBI: 28907
- J-GLOBAL: J9.360B
